Left side:
- (3R)-hydroxyhexadecanedioyl-CoA [(3R)-hydroxyhexadecanedioyl-CoA(5−)]: CHEBI:77079; formula C37H59N7O20P3S, charge -5; SMILES CC(C)(COP(=O)([O-])OP(=O)([O-])OC[C@H]1O[C@@H](n2cnc3c(N)ncnc32)[C@H](O)[C@@H]1OP(=O)([O-])[O-])[C@@H](O)C(=O)NCCC(=O)NCCSC(=O)C[C@H](O)CCCCCCCCCCCCC(=O)[O-]
- NAD(+) [NAD(1−)]: CHEBI:57540; formula C21H26N7O14P2, charge -1; SMILES NC(=O)c1ccc[n+]([C@@H]2O[C@H](COP(=O)([O-])OP(=O)([O-])OC[C@H]3O[C@@H](n4cnc5c(N)ncnc54)[C@H](O)[C@@H]3O)[C@@H](O)[C@H]2O)c1
Right side:
- 3-oxohexadecanedioyl-CoA [3-oxohexadecanedioyl-CoA(5−)]: CHEBI:77081; formula C37H57N7O20P3S, charge -5; SMILES CC(C)(COP(=O)([O-])OP(=O)([O-])OC[C@H]1O[C@@H](n2cnc3c(N)ncnc32)[C@H](O)[C@@H]1OP(=O)([O-])[O-])[C@@H](O)C(=O)NCCC(=O)NCCSC(=O)CC(=O)CCCCCCCCCCCCC(=O)[O-]
- NADH [NADH(2−)]: CHEBI:57945; formula C21H27N7O14P2, charge -2; SMILES NC(=O)C1=CN([C@@H]2O[C@H](COP(=O)([O-])OP(=O)([O-])OC[C@H]3O[C@@H](n4cnc5c(N)ncnc54)[C@H](O)[C@@H]3O)[C@@H](O)[C@H]2O)C=CC1
- H(+) [hydron]: CHEBI:15378; formula H, charge 1; SMILES [H+]
Reaction SMILES (left to right): CC(C)(COP(=O)([O-])OP(=O)([O-])OC[C@H]1O[C@@H](N2C=NC3=C2N=CN=C3N)[C@H](O)[C@@H]1OP(=O)([O-])[O-])[C@@H](O)C(=O)NCCC(=O)NCCSC(=O)C[C@H](O)CCCCCCCCCCCCC(=O)[O-].NC(=O)C1=CC=C[N+]([C@@H]2O[C@H](COP(=O)([O-])OP(=O)([O-])OC[C@H]3O[C@@H](N4C=NC5=C4N=CN=C5N)[C@H](O)[C@@H]3O)[C@@H](O)[C@H]2O)=C1>>CC(C)(COP(=O)([O-])OP(=O)([O-])OC[C@H]1O[C@@H](N2C=NC3=C2N=CN=C3N)[C@H](O)[C@@H]1OP(=O)([O-])[O-])[C@@H](O)C(=O)NCCC(=O)NCCSC(=O)CC(=O)CCCCCCCCCCCCC(=O)[O-].NC(=O)C1=CN([C@@H]2O[C@H](COP(=O)([O-])OP(=O)([O-])OC[C@H]3O[C@@H](N4C=NC5=C4N=CN=C5N)[C@H](O)[C@@H]3O)[C@@H](O)[C@H]2O)C=CC1.[H+]
Status: approved, chemically balanced.

Enzymes curated in Swiss-Prot (3 proteins, 3 organisms):
- Homo sapiens (Human): HSD17B4, Peroxisomal multifunctional enzyme type 2 (P51659; physiological direction left-to-right; experimental; PMID:15060085)
- Mus musculus (Mouse): Hsd17b4, Peroxisomal multifunctional enzyme type 2 (P51660; physiological direction left-to-right; by similarity)
- Rattus norvegicus (Rat): Hsd17b4, Peroxisomal multifunctional enzyme type 2 (P97852; physiological direction left-to-right; by similarity)

Literature: PMID:15060085

These participants make up RHEA:40263: (3R)-hydroxyhexadecanedioyl-CoA + NAD(+) = 3-oxohexadecanedioyl-CoA + NADH + H(+)
